Organism: Thermococcus onnurineus (strain NA1)

Member: Probable deoxyhypusine synthase, gene dys (TON_0701), UniProt B6YVB1, EC 2.5.1.46
  [eIF5A protein]-L-lysine + spermidine = [eIF5A protein]-deoxyhypusine + propane-1,3-diamine [RHEA:33299]
  Cofactors: NAD(+)
  Evidence for the pathway: by sequence model

Pathway: eIF5A hypusination (protein modification) in Thermococcus onnurineus (strain NA1).
